# Chrysanthemol <=> 10-Carboxychrysanthemol
KEGG reaction R13652

Equation
Chrysanthemol <=> 10-Carboxychrysanthemol
